Pathway figure: Identification of Targetable Liabilities in the Dynamic Metabolic Profile of EGFR-Mutant Lung Adenocarcinoma: Thinking beyond Genomics for Overcoming EGFR TKI Resistance
Paper: Identification of Targetable Liabilities in the Dynamic Metabolic Profile of EGFR-Mutant Lung Adenocarcinoma: Thinking beyond Genomics for Overcoming EGFR TKI Resistance. Anastasios Gkountakos, et al. Biomedicines. 2022 Feb;10(2):277. PMC8869286, F1
Text mining of the figure suggests these Homo sapiens genes: HGF, LDLR, EGFR, FASN, CAV1

Caption: Overview of the metabolic remodeling in EGFR-mutant LUAD and the proposed treatment strategies for circumventing the EGFR TKI resistance. EGFR TKI-resistant LUAD cells secrete lactate, which is incorporated by CAFs located in TME, leading to overproduction of HGF ligands and subsequent activation of MET signaling and its downstream oncogenic effectors such as Ras/Raf/MEK/Erk signaling pathway. Moreover, the FASN-mediated EGFR palmitoylation allows the maintenance of EGFR constitutive signaling in EGFR TKI-resistant cells. Abrogation of palmitic acid synthesis using the anti-obesity drug orlistat (FASN inhibitor) promotes EGFR degradation. The use of statins such as ATV significantly downregulates the cholesterol levels, decreasing glucose uptake and lipogenesis simultaneously in EGFR-mutant LUAD. Further restriction of fatty acid synthesis by inhibiting SREBP1 using PF-429242 impairs both the levels of FASN and LDLR. Interestingly, blocking the PDHK1-mediated phosphorylation of PDH by treating EGFR-mutant LUAD cells with DCA shifts the glucose metabolism towards oxidative phosphorylation, preventing the accumulation of lactate, which has been correlated with EGFR TKI resistance. Furthermore, EGFR TKI-resistant cells have elevated levels of glutathione, the master antioxidant, thus efficiently scavenging ROS, escaping oxidative stress and cell death. Treatment with drugs such as epalrestat and BSO reduces glutathione synthesis, allowing ROS accumulation which eventually leads to ROS-mediated cell death in EGFR TKI-resistant models. Finally, epigenetic downregulation of SDH activity by miR-147b induces TCA cycle arrest and increased levels of succinate in EGFR TKI-tolerant cells. Abbreviations: CAF, cancer-associated fibroblast; TME, tumor microenvironment; MCT4, monocarboxylate 4; HGF, hepatocyte growth factor; LDLR, low-density lipoprotein receptor; LDL, low-density lipoprotein; EGFR, epidermal growth factor receptor; GLUT-3, glucose transporter 3; Cav-1, caveolin-1; G6P, glucose 6-phosphate; TCA cycle, tricarboxylic acid cycle; SDH, succinate dehydrogenase; ATV, atorvastatin; FASN, fatty acid synthase; PI3K, phosphoinositide 3-kinase; mTORC1, mTOR complex 1; ROS, reactive oxygen species; DCA; dichloroacetate; PDH, pyruvate dehydrogenase; PDHK1, pyruvate dehydrogenase kinase 1; Acetyl-CoA, acetyl coenzyme A; LDHA, lactate dehydrogenase A; SRBP1, sterol regulatory-element-binding protein 1; BSO, buthionine sulfoximine; BCAT1, branched-chain amino acid aminotransferase 1.
